The Macrolide Bisolyngbyaside Inhibitors of Ca2+-ATPases (BLS) Family (TC 8.C.4)

Transporter Classification Database family. Class 8: Accessory Factors Involved in Transport; subclass 8.C: Non-ribosomally synthesized toxins that target channels and carriers.

The Macrolide Bisolyngbyaside Inhibitors of Ca2+-ATPases (BLS) Family Biselyngbyasides (BLSs), macrolides from marine cyanobacteria, are cytotoxic natural products that are high affinity (Ki approximately 10 nM) inhibitors of Ca2+-pumps with a unique binding mode. The crystal structures of the Ca2+-pump in complex with BLSs at 3.2-3.5 A-resolution show that BLSs bind to the pump near the cytoplasmic surface of the transmembrane region. The crystal structures and activity measurement of BLS analogs reveal the structural features that confer high potency to BLSs as inhibitors of the pump (Morita et al. 2015).